Regulon: AlsR regulon
Species: Bacillus subtilis 168
Database: DBTBS 4.1
Description: activates the neighboring alsSD operon.
Regulator gene: transcriptional regulator controlling alsSD, ictEP expression (LysR family)
Factor type: LysR
Positions: relative to the transcription start

Activated targets (2):
Operon alsSD
  - alsS, alpha-acetolactate synthase: SigA promoter, Renna MC, et al. (1993): DP DB
Operon ldh-lctP
  - ldh: SigA promoter, Cruz Ramos H, et al. (2000): GS
